Reaction catalysed:
- a ribonucleotidyl-ribonucleotide-RNA + H2O = a 3'-end 3'-phospho-ribonucleotide-RNA + a 5'-end dephospho-ribonucleoside-RNA + H(+)
Rhea reactions: a ribonucleotidyl-ribonucleotide-RNA + H2O = a 3'-end 3'-phospho-ribonucleotide-RNA + a 5'-end dephospho-ribonucleoside-RNA + H(+) (RHEA:68052)

Swiss-Prot proteins (46 in 31 organisms):
- Antirrhinum hispanicum (Snapdragon) (Antirrhinum glutinosum): S2 (Q38716), S4 (Q38717)
- Arabidopsis thaliana (Mouse-ear cress): RNS1 (P42813), RNS2 (P42814), RNS3 (P42815)
- Aspergillus fumigatus (strain ATCC MYA-4609 / CBS 101355 / FGSC A1100 / Af293) (Neosartorya fumigata): rny1 (Q4WXZ5)
- Aspergillus nidulans (strain FGSC A4 / ATCC 38163 / CBS 112.46 / NRRL 194 / M139) (Emericella nidulans): rny1 (Q5B3K6)
- Aspergillus oryzae (strain ATCC 42149 / RIB 40) (Yellow koji mold): rntB (P10281)
- Aspergillus phoenicis (Aspergillus saitoi): P19791
- Bovine viral diarrhea virus (isolate NADL) (BVDV) (Mucosal disease virus): P19711
- Bovine viral diarrhea virus (strain CP7) (BVDV) (Mucosal disease virus): Q96662
- Bovine viral diarrhea virus (strain SD-1) (BVDV) (Mucosal disease virus): Q01499
- Caenorhabditis elegans: rnst-2 (O61887)
- Candida albicans (strain SC5314 / ATCC MYA-2876) (Yeast): RNY1-A (Q5AK94), RNY1-B (Q5AKB1)
- Candida glabrata (strain ATCC 2001 / BCRC 20586 / JCM 3761 / NBRC 0622 / NRRL Y-65 / CBS 138) (Yeast) (Nakaseomyces glabratus): RNY1 (Q6FP42)
- Danio rerio (Zebrafish) (Brachydanio rerio): rnaset2 (B8XY56)
- Debaryomyces hansenii (strain ATCC 36239 / CBS 767 / BCRC 21394 / JCM 1990 / NBRC 0083 / IGC 2968) (Yeast) (Torulaspora hansenii): RNY1 (Q6BHB1)
- Dictyostelium discoideum (Social amoeba): ddiA (Q7M438)
- Eremothecium gossypii (strain ATCC 10895 / CBS 109.51 / FGSC 9923 / NRRL Y-1056) (Yeast) (Ashbya gossypii): RNY1 (Q75BW5)
- Homo sapiens (Human): RNASET2 (O00584)
- Kluyveromyces lactis (strain ATCC 8585 / CBS 2359 / DSM 70799 / NBRC 1267 / NRRL Y-1140 / WM37) (Yeast) (Candida sphaerica): RNY1 (Q6CRT6)
- Lentinula edodes (Shiitake mushroom) (Lentinus edodes): P81296
- Momordica charantia (Bitter gourd) (Balsam pear): MC1 (P23540)
- Mus musculus (Mouse): Rnaset2a (C0HKG5), Rnaset2b (C0HKG6)
- Nicotiana alata (Winged tobacco) (Persian tobacco): Q7SID5, S-2 (P04007), Q40379, Q40381
- Petunia hybrida (Petunia): S3 (Q40875)
- Pyrus pyrifolia (Chinese pear) (Pyrus serotina): O80322, Q40965, O80323, Q40966, P93460, O80324, O80325
- Rhizopus niveus: P08056
- Saccharomyces cerevisiae (strain ATCC 204508 / S288c) (Baker's yeast): RNY1 (Q02933)
- Solanum lycopersicum (Tomato) (Lycopersicon esculentum): P80022, RNALX (P80196)
- Solanum tuberosum (Potato): Q01796
- Sus scrofa (Pig): RNASET2 (Q7M329)
- Trichoderma viride (Hypocrea rufa): P24657
- Yarrowia lipolytica (strain CLIB 122 / E 150) (Yeast) (Candida lipolytica): RNY1 (Q6CAV7)

This is EC 4.6.1.19, ribonuclease T2.
Other names: ribonuclease II
Class: Lyases (EC 4.-.-.-) > Phosphorus-oxygen lyases (EC 4.6.-.-) > Phosphorus-oxygen lyases (EC 4.6.1.-)
Comments:
- A widely distributed family of related enzymes found in protozoans, plants, bacteria, animals and viruses that cleave ssRNA 3'-phosphate group with little base specificity.
- The enzyme catalyzes a two-stage endonucleolytic cleavage.
- The first reaction produces 5'-hydroxy-phosphooligonucletides and 3'-phosphooligonucleotides ending with a 2',3'-cyclic phosphodiester, which are released from the enzyme.
- The enzyme then hydrolyzes the cyclic products in a second reaction that takes place only when all the susceptible 3',5'-phosphodiester bonds have been cyclised.
- The second reaction is a reversal of the first reaction using the hydroxyl group of water instead of the 5'-hydroxyl group of ribose.
- The overall process is that of a phosphorus-oxygen lyase followed by hydrolysis to form the 3'-nucleotides.
- Formerly EC 2.7.7.17, EC 3.1.4.23 and EC 3.1.27.1.
